Automatic matches of the figure's words to Homo sapiens gene names (unchecked): TXN

Caption: Heterogeneous SCLC tumors contain NE cells expressing high levels of ASCL1 and low levels of REST1 and non-NE cells with an inverse expression pattern. Upon induction of ferroptosis by BSO, non-NE cells die due to excessive lipid ROS accumulation. NE cells, in turn, undergo ROS-dependent cell death upon TRX pathway inhibition. Surviving cellular fractions in both single treatment arms can transdifferentiate under treatment, thereby escaping therapy. Dual targeting prevents selection and plasticity in SCLC. NE neuroendocrine, ROS reactive oxygen species, GSH glutathione, TRX thioredoxin. The scheme was drawn using fully licensed Biorender.com.
Paper: Ferroptosis response segregates small cell lung cancer (SCLC) neuroendocrine subtypes. Christina M. Bebber, et al. Nat Commun. 2021;12:2048. PMC8024350, Fig. 7
Pathway figure: Ferroptosis response segregates small cell lung cancer (SCLC) neuroendocrine subtypes
